Relations of Homo sapiens TARBP1 in Comparative Toxicogenomics Database, through Pathway Commons
Pathway Commons computed the links between genes from records about chemicals. Many just mean that two genes share a chemical or a treatment in the cited papers.

TARBP1 is affected by 2,3,7,8-tetrachlorodibenzodioxine [PMID 20106945, 21632981]; Arsenic [PMID 25304211]; CGP 52608 [PMID 28238834]; N(alpha)-methyl-L-tryptophan [PMID 31054353]; Resveratrol [PMID 23557933]; acrylamide [PMID 32763439]; antimycin A [PMID 33512557]; aristolochic acid A [PMID 33212167]; cadmium atom [PMID 35301059]; cisplatin [PMID 27392435, 27594783]; cobalt dichloride [PMID 19320972]; copper(II) sulfate [PMID 19549813]; cyclosporin A [PMID 25562108]; dicrotophos [PMID 28302478]; ethyl methanesulfonate [PMID 23649840]; formaldehyde [PMID 23649840]; methyl methanesulfonate [PMID 23649840]; picoxystrobin [PMID 33512557]; quercetin [PMID 21632981]; urethane [PMID 28818685]; valproic acid [PMID 25979313].
TARBP1 is in a complex with RORA.